MNXR136867: enoyl-coa hydratase (c5:0)

Reaction: 3-hydroxypentanoyl-coa = trans-pent-2-enoyl-coa + H2O
Not balanced or not checked.
Compounds:
- 3-hydroxypentanoyl-coa (MNXM10037; seedM:cpd16641)
- trans-pent-2-enoyl-coa (MNXM13149; seedM:cpd16640)
- H2O (WATER; mnx:WATER), H2O, charge 0, SMILES [H]O[H]

The same reaction in each source database:
- ModelSEED rxn12283 (enoyl-coa hydratase (c5:0); C5:0-2ENOYLCOA-HYDRATASE-RXN): H2O + trans-pent-2-enoyl-coa = 3-hydroxypentanoyl-coa
